Pathway figure: Proposed model for the events occurring downstream of the FUL-AP2 pathway in the control of meristem arrest at the end of the reproductive phase
Paper: Identification of Players Controlling Meristem Arrest Downstream of the FRUITFULL-APETALA2 Pathway. Irene Martínez-Fernández, et al. Plant Physiol. 2020 Oct;184(2):945-959. PMC7536680, F6

Caption: Proposed model for the events occurring downstream of the FUL-AP2 pathway in the control of meristem arrest at the end of the reproductive phase. We previously reported that meristem arrest at the end of flowering in Arabidopsis associates with the indirect repression of WUS expression in the SAM by AP2 (). AP2 could mediate the meristem arrest through the repression of HB21 and KMD genes as well as genes involved in the perception and response to light (PHYA, PAR1, PAR2, and HFR1) and cold (CBF3). During inflorescence development, AP2 allows high CK response and low ABA levels that promote meristem activity, while at the end of flowering, the low levels of AP2 allow the rise of KMD genes and HB21, which reduce the CK response and increase that of ABA, respectively, promoting meristem arrest. In a second level, AP2 could also repress the response to light (far-red) and cold. The reduction of AP2 levels at the end of flowering would allow the SAM to respond to changes in key environmental signals, such as daylength or low temperatures, to induce arrest. Gray gene names indicate low expression levels.
